Disease: Glass syndrome
KEGG disease H02146
Also called: Chromosome 2q32-q33 deletion syndrome; SATB2-associated syndrome
Category: Chromosomal abnormality

Glass syndrome, also known as SATB2-associated syndrome (SAS), is a recently described syndrome characterized by developmental delay/intellectual disability with absent or limited speech development, craniofacial abnormalities including palatal and dental abnormalities, behavioral problems, and dysmorphic features. Alterations to the SATB2 gene can result from a variety of different mechanisms that include contiguous deletions, intragenic deletions and duplications, translocations with secondary gene disruption, and point mutations.

[Genes]
- SATB2 (SATB homeobox 2)

[Classification]
- Human diseases in ICD-11 classification > 20 Developmental anomalies > Chromosomal anomalies, excluding gene mutations > LD44  Deletions of the autosomes

[Cross-references]
- ICD-11: LD44.20
- MeSH: C567350
- OMIM: 612313

[References]
- Glass IA et al. Interstitial deletion of the long arm of chromosome 2 with normal levels of isocitrate dehydrogenase. J Med Genet 26:127-30 (1989) PMID:2918541
- Zarate YA and Fish JL. SATB2-associated syndrome: Mechanisms, phenotype, and practical recommendations. Am J Med Genet A 173:327-337 (2017) doi:10.1002/ajmg.a.38022
- Urquhart J et al. 4.5 Mb microdeletion in chromosome band 2q33.1 associated with learning disability and cleft palate. Eur J Med Genet 52:454-7 (2009) doi:10.1016/j.ejmg.2009.06.003
- Rainger JK et al. Disruption of SATB2 or its long-range cis-regulation by SOX9 causes a syndromic form of Pierre Robin sequence. Hum Mol Genet 23:2569-79 (2014) doi:10.1093/hmg/ddt647
- Leoyklang P et al. Heterozygous nonsense mutation SATB2 associated with cleft palate, osteoporosis, and cognitive defects. Hum Mutat 28:732-8 (2007) doi:10.1002/humu.20515
